EC 4.2.2.27: pectin monosaccharide-lyase

Other names: exo-pectin lyase
Class: Lyases (EC 4.-.-.-) > Carbon-oxygen lyases (EC 4.2.-.-) > Acting on polysaccharides (EC 4.2.2.-)
Reaction catalysed:
- [(1->4)-alpha-D-galacturonosyl methyl ester](n) = [(1->4)-alpha-D-galacturonosyl methyl ester](n-1) + 4-deoxy-6-O-methyl-L-threo-hex-4-enopyranuronate
Rhea reactions: [(1->4)-alpha-D-galacturonosyl methyl ester](n) = [(1->4)-alpha-D-galacturonosyl methyl ester](n-1) + 4-deoxy-6-O-methyl-L-threo-hex-4-enopyranuronate (RHEA:62440)
Comments:
- The enzyme, isolated from the fungus Aspergillus giganteus, acts on the non-reducing end of methyl-esterified polygalacturonan, releasing either 4-deoxy(-)-L-threo-hex-4-enopyranuronate or 4-deoxy-6-O-methyl-L-threo-hex-4-enopyranuronate.
- The enzyme is stimulated by divalent cations, with Co(2+) having the strongest effect.
- It is able to act on substrates as short as a disaccharide, and was active on substrates with degrees of methyl esterification ranging between 34% and 90%.
